Pathway figure: Cytoprotective effect of chlorogenic acid against hydrogen peroxide-induced oxidative stress in MC3T3-E1 cells through PI3K/Akt-mediated Nrf2/HO-1 signaling pathway
Paper: Cytoprotective effect of chlorogenic acid against hydrogen peroxide-induced oxidative stress in MC3T3-E1 cells through PI3K/Akt-mediated Nrf2/HO-1 signaling pathway. Dandan Han, et al. Oncotarget. 2017 Feb 28;8(9):14680-14692. PMC5362435, F9
Candidate Homo sapiens genes, from OCR of the figure and alias matching: AKT3, AKT2, HMOX1, AKT1, CGA, NLRP1

Caption: Schematic diagram shows that CGA induces Nrf2 –mediated cytoprotective protein via activation of PI3K/Akt signaling, which protects against oxidative stress of osteoblast cells. H2O2 induced ROS generation resulting in cell apoptosis. Meanwhile, CGA activates Nrf2/HO-1 through the PI3K/Akt pathway. Activation of Nrf2/HO-1 protects against H2O2 –induced osteoblast apoptosis. Green arrow indicates stimulation and red bar indicates inhibition.
